Pathway figure: Partial pathway reconstruction of genes involved in amino acid and carbohydrate metabolism
Paper: Sex-Specific Linkages Between Taxonomic and Functional Profiles of Tick Gut Microbiomes. Dasiel Obregón, et al. Front Cell Infect Microbiol. 2019;9:298. PMC6702836, Figure 5

Caption: Partial pathway reconstruction of genes involved in amino acid and carbohydrate metabolism. Only metabolic enzymes with significant differences in relative abundance (q < 0.05) between male and female ticks and KEGG annotation were included in this analysis. Continuous lines represent reactions catalyzed by the enzymes with significant differences in relative abundance between male and female ticks. Dashed lines represent pathway reconstruction based in KEGG. Fru-6P, Fructose 6-phosphate; GlcNAc-6P, N-acetyl-D-glucosamine 6-phosphate; GlcN-6P, Glucosamine 6-phosphate; Neu5Ac, N-acetylneuraminic acid; ManNAc, N-acetyl-D-mannosamine; ManNAc-6P, N-acetyl-D-mannosamine 6-phosphate; Glu-6P, Glucose-6P; PEP, phosphoenolpyruvate; L-Glutamyl-P, L-glutamate 5-phosphate; HMBPP, (E)-4-hydroxy-3-methyl-but-2-enyl diphosphate; HMBD, 1-hydroxy-2-methyl-2-butenyl 4-diphosphate; MEC, 2-C-Methyl-D-erythritol 2,4-cyclodiphosphate; UDP-AAGGMD, UDP-N-acetylmuramoyl-L-alanyl-gamma-D-glutamyl-meso-2,6-diaminopimelate; UDP-AAGCLAA, UDP-N-acetylmuramoyl-L-alanyl-D-glutamyl-6-carboxy-L-lysyl-D-alanyl-D-alanine; AdoMet, S-adenosylmethionine; a-KG, a-ketoglutarate; L-ery-4HG, L-erythro-4-hydroxy-glutamate; R-4H-2oxo, (R)-4-Hydroxy-2-oxoglutarate; Meso-2,6-D, Mseso-2,6-Diaminopimelate; LL-2,6-D, LL-2,6-Diaminopimelate; N-S-LL-2,6-D, N-Succinyl-LL-2,6-diaminopimelate; 6-A-2-oxo, 6-Amino-2-oxohexanoate; 7P-D-a-h, 7P-2-Dehydro-3-deoxy-D-arabino-heptonate; OAA, Oxaloacetate; GDH, Glutamate dehydrogenase; 5-A-2-oxo, 5-Amino-2-oxopentanoate; 2-oxo-5GP, 2-Oxo-5-guanidino-pentanoate; D-E-4-p, D-Erythose 4-phosphate.
